SBML model, repository BiGCAT-UM/imd-pathway-curation: WP5173
Converted automatically from a diagram. The converter did not recognize some arrows, so a reaction below may stand for an inhibition or another kind of link.

Galactose is converted into glucose 1-phosphate (G1P) through a series of steps called the Leloir pathway. The first step of the pathway is the phosphorylation of galactose by galactokinase (encoded GALK1) to yield galactose 1-phosphate. Conversion of galactose 1-phosphate to G1P requires the transfer of UDP from UDP-glucose catalyzed by GALT. UDP-galactose is converted to UDP-glucose by GALE. Glucose-1-phosphate is converted to glucose-6-phosphate by phosphoglucomutase (PGM) and vice versa. There are two known disorders concerning the uptake transports of galactose (SGLT1 and GLUT2 deficiency) and three known disorders of galactose metabolism: galactokinase deficiency (GALK-D), galactose 1-phosphate uridyltransferase deficiency (galactosemia, GALT-D) and uridine diphosphate galactose 4-epimerase deficiency (GALE-D). Among these, galactosemia is the most common and most severe. This pathway was inspired by Chapter 18, figure 18.3 of the book of Blau (4th edition; ISBN: 978-3-642-40337-8).
[CONVERSION:e7a6e] Curved connections are not supported. [CONVERSION:e7aaa] Curved connections are not supported. [CONVERSION:cecc9] Curved connections are not supported. [CONVERSION:a84b2] Curved connections are not supported. [CONVERSION:ee7b6] Curved connections are not supported. [ARROW:a5819] Invalid interaction type "ARROW" as an output from reaction. [ARROW:ec0ac] Invalid interaction type as an input to reaction. [ARROW:d0176] Invalid interaction type as an input to reaction. [ARROW:be6c5] Invalid interaction type "ARROW" as an output from reaction. [ARROW:a461f] Invalid interaction type "ARROW" as an output from reaction. [ARROW:b837a] Invalid interaction type "ARROW" as an output from reaction. [ARROW:b9c6d] Invalid interaction type as an input to reaction. [ARROW:e295d] Invalid interaction type "ARROW" as an output from reaction. [ARROW:a7670] Invalid interaction type as an input to reaction. [ARROW:ce720] Invalid interaction type "ARROW" as an output from reaction. [CATALYSIS:c8275] Interaction can not connect two anchors. [ARROW:f814d] Invalid interaction type "ARROW" as an output from reaction. [ARROW:aebbc] Invalid interaction type as an input to reaction. [ARROW:e79f6] Invalid interaction type as an input to reaction. [ARROW:ab848] Invalid interaction type as an input to reaction. [BioPax:ea6] No pubmed identifier defined for publication: title: Physician's Guide to the Diagnosis, Treatment, and Follow-Up of Inherited Metabolic Diseases [BiopaxReference:f53] Publication type is not supported. [Label:b5440] Label cannot be part of reaction. Tranforming to Unknown [Label:ae5e6] Label cannot be part of reaction. Tranforming to Unknown [Label:fd3d0] Label cannot be part of reaction. Tranforming to Unknown [Label:f124e] Label cannot be part of reaction. Tranforming to Unknown [Label:c9ff6] Label cannot be part of reaction. Tranforming to Unknown [Label:d2625] Label cannot be part of reaction. Tranforming to Unknown [Label:abc2c] Label cannot be part of reaction. Tranforming to Unknown [Label:a8706] Label cannot be part of reaction. Tranforming to Unknown [Label:d61c1] Label cannot be part of reaction. Tranforming to Unknown [Label:aaa50] Label cannot be part of reaction. Tranforming to Unknown [Label:de139] Label cannot be part of reaction. Tranforming to Unknown [Label:fbaa3] Label cannot be part of reaction. Tranforming to Unknown [Label:eba21] Label cannot be part of reaction. Tranforming to Unknown [BiopaxReference:ea6] Publication is invalid.

Compartments: comp_0 (size 1); Pathway (size 1); default (size 1)

Species
- Glucose-6-phosphate [comp_0]: symbol species_0; initial 0; HMDB HMDB0001401. search for glucose 6-phosphate Type your comment here
- SLC5A1 [comp_0]: symbol species_1; initial 0; Ensembl ENSG00000100170
- SLC2A2 [comp_0]: symbol species_2; initial 0; Ensembl ENSG00000163581
- Galactose-1-phosphate [comp_0]: symbol species_3; initial 0; CHEBI:17973
- AKR1B1 [comp_0]: symbol species_4; initial 0; Ensembl ENSG00000085662
- Uridine diphosphate 
galactose-4-epimerase 
deficiency [comp_0]: symbol species_5; initial 0; OMIM:230350
- UDP-galactose [comp_0]: symbol species_6; initial 0; CHEBI:67119
- Glycogen Storage Disease 0, Liver [comp_0]: symbol species_7; initial 0; OMIM:240600. GYS2
- Glucose-1-phosphate [comp_0]: symbol species_8; initial 0; CHEBI:16077
- Glycogen synthesis 
and degradation [comp_0]: symbol species_9; initial 0
- PGM1 [comp_0]: symbol species_10; initial 0; Ensembl ENSG00000079739
- D-galactonate [comp_0]: symbol species_11; initial 0; CHEBI:12931
- PYGL [comp_0]: symbol species_12; initial 0; Ensembl ENSG00000100504
- Glycogen [comp_0]: symbol species_13; initial 0; CHEBI:28087
- Fanconi-Bickel syndrome [default]: symbol species_14; initial 0; OMIM:227810
- GALE [comp_0]: symbol species_15; initial 0; Ensembl ENSG00000117308
- Congenital Disorder Of Glycosylation, 
type It [comp_0]: symbol species_16; initial 0; OMIM:614921
- Glycogen Storage 
Disease VI [comp_0]: symbol species_17; initial 0; OMIM:232700. GSD 6 HERS DISEASE PHOSPHORYLASE DEFICIENCY GLYCOGEN-STORAGE DISEASE OF LIVER
- Galactitol [comp_0]: symbol species_18; initial 0; HMDB HMDB0000107
- GYG1 [comp_0]: symbol species_19; initial 0; Ensembl ENSG00000163754. Glycogenin-1 is involved in the biosynthesis of glycogen. It is capable of self-glucosylation, forming an oligosaccharide primer that serves as a substrate for glycogen synthase. It also plays a role in glycogen metabolism regulation expressed mostly in muscles
- GYS2 [comp_0]: symbol species_20; initial 0; Ensembl ENSG00000111713. GYS2: specific to liver
- Glycogen Storage Disease XV [comp_0]: symbol species_21; initial 0; OMIM:613507. GYG1
- GYS1 [comp_0]: symbol species_22; initial 0; Ensembl ENSG00000104812. catalyzes the rate-limiting step in glycogen synthesis in the liver and in skeletal muscle: the transfer of glucose monomers from UDP-glucose to the terminal branch of the growing glycogen chain via the formation of α(1→4) glycosidic bonds GYS1: specific to skeletal muscle
- Galactosaemia [comp_0]: symbol species_23; initial 0; OMIM:230400
- GALT [comp_0]: symbol species_24; initial 0; Ensembl ENSG00000213930
- UDP-glucose [comp_0]: symbol species_25; initial 0; CHEBI:18066
- Glycogen Storage Disease 0, Muscle [comp_0]: symbol species_26; initial 0; OMIM:611556. GYS1
- galactose dehydrogenase [comp_0]: symbol species_27; initial 0; EC 1.1.1.48. "This enzyme is part of the De Ley-Doudoroff pathway, which is used by some bacteria during growth on D-galactose." Source: [https://enzyme.expasy.org/EC/1.1.1.48]
- GALK1 [comp_0]: symbol species_28; initial 0; Ensembl ENSG00000108479
- Polyglucosan Body Myopathy 2 [comp_0]: symbol species_29; initial 0; OMIM:616199. GYG1
- galactose [default]: symbol species_30; initial 0; CHEBI:28260
- GBE1 [comp_0]: symbol species_31; initial 0; Ensembl ENSG00000114480. glycogen branching enzyme that catalyzes the transfer of alpha-1,4-linked glucosyl units from the outer end of a glycogen chain to an alpha-1,6 position on the same or a neighboring glycogen chain
- Galactokinase deficiency [comp_0]: symbol species_32; initial 0; OMIM:230200
- intestinal glucose-galactose 
malabsorption [default]: symbol species_33; initial 0; OMIM:606824
- galactose [comp_0]: symbol species_34; initial 0; CHEBI:28260
- Polyglucosan Body Neuropathy [comp_0]: symbol species_35; initial 0; OMIM:263570. adult form
- Glycogen Storage 
Disease IV [comp_0]: symbol species_36; initial 0; OMIM:232500
- glycogen (n+1) [comp_0]: symbol species_37; initial 0; cas 9005-79-2
- GYG2 [comp_0]: symbol species_38; initial 0; Ensembl ENSG00000056998. expressed mainly in liver, cardiac muscle and other types of tissue, but not in skeletal muscle.

Reactions
1. aab6d (biochemical reaction): Glycogen [comp_0] => Glucose-1-phosphate [comp_0] + Glycogen Storage 
Disease VI [comp_0]
   catalyst: PYGL [comp_0]
   rhea 41732
2. aa320 (biochemical reaction): galactose [comp_0] => Galactose-1-phosphate [comp_0] + Galactokinase deficiency [comp_0]
   catalyst: GALK1 [comp_0]
   rhea 13554
3. ac8fc (biochemical reaction): Galactose-1-phosphate [comp_0] => Glucose-1-phosphate [comp_0]
   rhea 13990
4. e0131 (biochemical reaction): galactose [comp_0] => D-galactonate [comp_0]
   catalyst: galactose dehydrogenase [comp_0]
5. f16aa (biochemical reaction): glycogen (n+1) [comp_0] => Glycogen synthesis 
and degradation [comp_0]
6. cecc9 (biochemical reaction): Glucose-6-phosphate [comp_0] => Glucose-1-phosphate [comp_0]
   catalyst: PGM1 [comp_0]
   modifier: Congenital Disorder Of Glycosylation, 
type It [comp_0]
   rhea 23536
7. e7a6e (biochemical reaction): Glucose-1-phosphate [comp_0] => Glucose-6-phosphate [comp_0] + Congenital Disorder Of Glycosylation, 
type It [comp_0]
   catalyst: PGM1 [comp_0]
   rhea 23536
8. a4ae6 (biochemical reaction): galactose [default] => galactose [comp_0] + intestinal glucose-galactose 
malabsorption [default]
   catalyst: SLC5A1 [comp_0]
9. a84b2 (biochemical reaction): UDP-glucose [comp_0] <=> Glucose-1-phosphate [comp_0]
   rhea 19892
10. c61f8 (biochemical reaction): UDP-glucose [comp_0] => glycogen (n+1) [comp_0]
   modifiers: Glycogen Storage Disease 0, Liver [comp_0], Glycogen Storage Disease 0, Muscle [comp_0], Glycogen Storage Disease XV [comp_0], Polyglucosan Body Myopathy 2 [comp_0]
   catalysts: GYS2 [comp_0], GYG2 [comp_0], GYG1 [comp_0], GYS1 [comp_0]
   rhea 18550
11. e7aaa (biochemical reaction): UDP-glucose [comp_0] => UDP-galactose [comp_0]
   modifier: Galactosaemia [comp_0]
   catalyst: GALT [comp_0]
   rhea 22169
12. f075d (biochemical reaction): galactose [comp_0] => galactose [comp_0] + Fanconi-Bickel syndrome [default]
   catalyst: SLC2A2 [comp_0]
13. ee7b6 (biochemical reaction): UDP-galactose [comp_0] => UDP-glucose [comp_0]
   modifier: Uridine diphosphate 
galactose-4-epimerase 
deficiency [comp_0]
   catalyst: GALE [comp_0]
   rhea 22170
14. f0dba (biochemical reaction): glycogen (n+1) [comp_0] => Glycogen [comp_0] + Polyglucosan Body Neuropathy [comp_0] + Glycogen Storage 
Disease IV [comp_0]
   catalyst: GBE1 [comp_0]
   Reactome R-HSA-3322016.3
15. fe651 (biochemical reaction): galactose [comp_0] => Galactitol [comp_0]
   catalyst: AKR1B1 [comp_0]
   rhea 37965